# nervous system disorder
Organism: Homo sapiens
Source: DisGeNet, disease

Members (53):
1. ABCB1, ABCC2, ABCG2, ACHE, ADRB2, ARFGAP1, ASCL1, ATF3, ATXN8OS, BDNF, CAMKK1, CASP3, CASP9, CHRNA4, CSF3, CYP2C8, CYP2C9, DHFR, DPYD, EN1, FOS, FOXG1, GFAP, GUSB, HES5, ID3, KCNQ2, MTHFR, MTRR, NEUROD1, NFATC2, NGF, NOD1, NOS1, NOTCH1, PENK, PNPLA6, PRODH, PTGS2, SCN8A, SELENOP, SERPINE1, SHMT1, SLC10A2, SLC18A2, SLC19A1, SLC2A1, SLC6A3, SOD1, TNF
2. TTC19, TTPA, TYMS